# Tesmilifene hydrochloride (USAN)
KEGG drug D06084

Properties
* Formula: C19H25NO. HCl
* Exact mass: 319.1703
* Mol weight: 319.8688

Efficacy
* Antineoplastic, Antihistaminic

Targets
* HRH1
* ABCB1 (CD243)

Pathways of the targets
* ABC transporters (hsa02010)
* Neuroactive ligand-receptor interaction (hsa04080)
* Inflammatory mediator regulation of TRP channels (hsa04750)

Class
* Antineoplastic
* DG01585  Estrogen receptor antagonist
* DG01620  Tamoxifene-type antineoplastic
* Hormonal agent
* DG01619  Estrogen receptor antagonist/modulator

Classification
* Drug groups > Antineoplastic > DG01585  Estrogen receptor antagonist > DG01620  Tamoxifene-type antineoplastic
* Drug groups > Hormonal agent > DG01619  Estrogen receptor antagonist/modulator
* Target-based classification of drugs > G Protein-coupled receptors > Rhodopsin family > Histamine > HRH1
* Target-based classification of drugs > Enzymes > Hydrolases (EC3) > ATPase > ABCB1 (CD243)

Comment
* tamoxifen derivative
* Chemopotentiator used in the treatment of patients with malignant solid tumors

Cross-references
* CAS: 92981-78-7
* PubChem: 47207742
* LigandBox: D06084
